Komarova2005_TheoreticalFramework_BasicArchitecture (BioModels BIOMD0000000125)

Organism: Opisthokonta
Publication: PMID 16729058
Annotated as: GO:0030159, GO:0051716, GO:0007166, KEGG map04010, GO:0000165

This model according to the paper A Theoretical Framework for Specificity in Cell Signalling The model is "basic architecture" of Figure2A. Figure2B, Figure2C have been reproduced by MathSBML. The reproduced figures are slightly different from the original ones in the paper, the peak of [x2] is higher than 1 and is not decreasing dramatically when [x0]=0. And I think maybe the author shift the or scale the curves.

Compartments: cell (size 1) GO:0005623

Species
- x1: initial 0; InterPro IPR003527
- x2: initial 0
- y2: initial 0
- x0: initial 1; InterPro IPR006210. x0(t) and y0(t) are the signal functions. The authors assume the network only receives one of the two signals at a time. Thus, if x0(t) is postive for some duration of time, then y0(t) is identically zero, and visa versa.
- y0: initial 0; InterPro IPR002072. x0(t) and y0(t) are the signal functions. The authors assume the network only receives one of the two signals at a time. Thus, if y0(t) is postive for some duration of time, then x0(t) is identically zero, and visa versa.

Reactions
1. x0 activates x1: (nothing) => x1
   modifier: x0 (raises the rate)
   rate = compartment_0000001 * a1 * x0
   GO:0032147, GO:0045860
2. y0 activates x1: (nothing) => x1
   modifier: y0 (raises the rate)
   rate = compartment_0000001 * b1 * y0
   GO:0032147, GO:0045860
3. x1 activates x2: (nothing) => x2
   modifier: x1 (raises the rate)
   rate = compartment_0000001 * x1 * a2
   GO:0032147, GO:0045860
4. x1 activates y2: (nothing) => y2
   modifier: x1 (raises the rate)
   rate = compartment_0000001 * x1 * b2
   GO:0032147, GO:0045860
5. x1 deactivation: x1 => (nothing)
   rate = compartment_0000001 * d1 * x1
   GO:0006469
6. x2 deactivation: x2 => (nothing)
   rate = compartment_0000001 * d2x * x2
   GO:0006469
7. y2 deactivation: y2 => (nothing)
   rate = compartment_0000001 * d2y * y2
   GO:0006469

Parameters
a1 = 2; a2 = 2; b1 = 1; b2 = 1; d1 = 1; d2x = 1; d2y = 1

Events
- event_0000001: when time > 1, set x0 = 0